Reaction: D-alanine:poly(ribitol phosphate) ligase (AMP-forming)
KEGG reaction R02718

[Equation]
ATP + D-Alanine + Poly(ribitol phosphate) <=> AMP + Diphosphate + O-D-Alanyl-poly(ribitol phosphate)

[Compounds]
* ATP (C00002, C10H16N5O13P3)
* Diphosphate (C00013, H4P2O7)
* AMP (C00020, C10H14N5O7P)
* D-Alanine (C00133, C3H7NO2)
* Poly(ribitol phosphate) (C00653, (C5H11O7P)n)
* O-D-Alanyl-poly(ribitol phosphate) (C04260, (C8H16NO8P)n)

[Substrate-product pairs]
* Poly(ribitol phosphate) / O-D-Alanyl-poly(ribitol phosphate) (RC00037)
* D-Alanine / O-D-Alanyl-poly(ribitol phosphate) (RC00094)

[Pathways]
* D-Amino acid metabolism (map00470)
* Metabolic pathways (map01100)

[Enzymes]
* D-alanine---poly(phosphoribitol) ligase (EC 6.1.1.13)

[Orthologs]
* D-alanine--poly(phosphoribitol) ligase subunit 1 (dltA, K03367)
* D-alanine--poly(phosphoribitol) ligase subunit 2 (dltC, K14188)

[Comment]
* possibly intermediate (D-alanyl-[acp])
